The Peroxysomal Membrane Porin 4 (PxMP4) Family (TC 1.B.69)
===========================================================

Transporter Classification Database family. Class 1: Channels/Pores; subclass 1.B: β-Barrel Porins. Superfamily: Outer Membrane Pore-forming Protein IV (OMPP-IV) Superfamily.

The PxMP4 Family consists of proteins in peroxysomes of poorly defined function called PxMP4 or PMP24. However, they are homologous to mitochondrial inner membrane consituents of the Tim complex, Tim 17, Tim22 and Tim23 as well as chloroplast OEP16 proteins and a small subunit of the NADH:ubiquinone oxidoreductase complex; see small subunit in the fungal enzyme complex of 200 aas (P25710). The human PMP24 is silenced by DNA methylation in prostate cancer (Zhang et al. 2010). PxMP4 probably is a porin with an important transport function in peroxysomes (Visser et al. 2007). TMEM135 is thought to regulate the balance between mitochondrial fusion and fission and plays a role in regulating lipid droplet formation/tethering, fatty acid metabolism, and peroxisomal function. Beasley et al. 2021 highlighted the understanding of the various roles of TMEM135 in cellular processes, organelle function, calcium dynamics, and metabolism as of 2020. Genetic variants of TMEM135 and PEX5 in the peroxisomal pathway have been associated with cutaneous melanoma-specific survival (Wang et al. 2021).